Protein lipoylation via endogenous pathway in Bacillus cereus (strain Q1)

Class: Protein modification

Sub-pathway: protein N(6)-(lipoyl)lysine from octanoyl-[acyl-carrier-protein]
Member: Lipoyl synthase, gene lipA (BCQ_4790), UniProt B9J3H2, EC 2.8.1.8
  [[Fe-S] cluster scaffold protein carrying a second [4Fe-4S](2+) cluster] + N(6)-octanoyl-L-lysyl-[protein] + 2 oxidized [2Fe-2S]-[ferredoxin] + 2 S-adenosyl-L-methionine + 4 H(+) = [[Fe-S] cluster scaffold protein] + N(6)-[(R)-dihydrolipoyl]-L-lysyl-[protein] + 4 Fe(3+) + 2 hydrogen sulfide + 2 5'-deoxyadenosine + 2 L-methionine + 2 reduced [2Fe-2S]-[ferredoxin] [RHEA:16585]
  Cofactors: [4Fe-4S] cluster
  Location: Cytoplasm
  Evidence for the pathway: by sequence model
